Organism: Oryza sativa subsp. indica (Rice)

Sub-pathway: NAD(+) from deamido-NAD(+) (L-Gln route)
Step 1 of 1: Glutamine-dependent NAD(+) synthetase, gene OsI_25032, UniProt A2YII8, EC 6.3.5.1
  deamido-NAD(+) + L-glutamine + ATP + H2O = L-glutamate + AMP + diphosphate + NAD(+) + H(+) [RHEA:24384]

Pathway: NAD(+) biosynthesis (cofactor biosynthesis) in Oryza sativa subsp. indica (Rice).
